HSP90B3P (Homo sapiens): relations recorded in Comparative Toxicogenomics Database

HSP90B3P is affected by N-methyl-4-phenylpyridinium [PMID 24810058]; sodium arsenite [PMID 34032870]; thapsigargin [PMID 29453283]; tunicamycin [PMID 29453283].